oleyl 2-acetamido-2-deoxy-1-thioglucopyranoside
Homo sapiens, Comparative Toxicogenomics Database, MeSH C568521

Effects on cell and tissue processes:
- oleyl 2-acetamido-2-deoxy-1-thioglucopyranoside results in decreased cell population proliferation, in Lung, Epithelial Cells, Cell Line, Tumor (PMID 21866909)
- [oleyl 2-acetamido-2-deoxy-1-thioglucopyranoside results in decreased cell population proliferation] which results in decreased abundance of G(M2) Ganglioside, in Lung, Epithelial Cells, Cell Line, Tumor (PMID 21866909)
- [oleyl 2-acetamido-2-deoxy-1-thioglucopyranoside results in decreased cell population proliferation] which results in decreased abundance of G(M3) Ganglioside, in Lung, Epithelial Cells, Cell Line, Tumor (PMID 21866909)
- [oleyl 2-acetamido-2-deoxy-1-thioglucopyranoside results in decreased cell population proliferation] which results in increased abundance of CDw17 antigen, in Lung, Epithelial Cells, Cell Line, Tumor (PMID 21866909)
